Organism: Homo sapiens
Source: miRTarBase
Content: experimentally tested microRNA to target interactions; genes are those of the organism named

Weak evidence from HITS-CLIP, PMID 19536157 (4):
- C1orf52 (chromosome 1 open reading frame 52)
- KCNC3 (potassium voltage-gated channel subfamily C member 3)
- PPP1R26 (protein phosphatase 1 regulatory subunit 26)
- UNC80 (unc-80 subunit of NALCN channel complex)

Weak evidence from HITS-CLIP, PMID 23313552 (7):
ALPI B4GALT1 FKBP15 FOLR1 LPCAT1 NSA2 RPS24

Weak evidence from HITS-CLIP, PMID 23824327 (7):
ELOF1, NAV1, NDST3, PPP1R3D, SERPINC1, SYNJ2, TXNRD3

Weak evidence from HITS-CLIP, PMID 24906430 (4):
CABP4, KCNIP3, KIAA0040, THRA

Weak evidence from HITS-CLIP, PMID 27418678 (2):
CACNA1A, RPS6KA6

Weak evidence from PAR-CLIP, PMID 20371350 (2):
- INTS15 (integrator complex subunit 15)
- PEX26 (peroxisomal biogenesis factor 26)

Weak evidence from PAR-CLIP, PMID 22012620 (7):
- GNL1 (G protein nucleolar 1)
- MBOAT2 (membrane bound glycerophospholipid O-acyltransferase 2)
- NAT10 (N-acetyltransferase 10)
- SERF1A (small EDRK-rich factor 1A)
- SERF1B (small EDRK-rich factor 1B)
- SLC1A4 (solute carrier family 1 member 4)
- SMG1 (SMG1 nonsense mediated mRNA decay associated PI3K related kinase)

Weak evidence from PAR-CLIP, PMID 22100165 (1):
FNBP1

Weak evidence from PAR-CLIP, PMID 23446348 (7):
MARCKS, TCF23, ADAP1, SLC37A4, MAP7D1, PALM2AKAP2, AKAP6

Weak evidence from PAR-CLIP, PMID 23592263 (10):
- PHF19 (PHD finger protein 19)
- P3H1 (prolyl 3-hydroxylase 1)
- PEG10 (paternally expressed 10)
- FHL2 (four and a half LIM domains 2)
- HMGA1 (high mobility group AT-hook 1)
- NUFIP2 (nuclear FMR1 interacting protein 2)
- B4GALNT4 (beta-1,4-N-acetyl-galactosaminyltransferase 4)
- SDC4 (syndecan 4)
- LNPK (lunapark, ER junction formation factor)
- MLLT1 (MLLT1 super elongation complex subunit)

Weak evidence from PAR-CLIP, PMID 24398324 (2):
- TXNIP (thioredoxin interacting protein)
- ZBTB4 (zinc finger and BTB domain containing 4)

Weak evidence from PAR-CLIP, PMID 26701625 (13):
- ADM2 (adrenomedullin 2)
- ASGR2 (asialoglycoprotein receptor 2)
- ATG2A (autophagy related 2A)
- BAP1 (BRCA1 associated deubiquitinase 1)
- CDKN1A (cyclin dependent kinase inhibitor 1A)
- DLG5 (discs large MAGUK scaffold protein 5)
- ECE1 (endothelin converting enzyme 1)
- GPR107 (G protein-coupled receptor 107)
- INAFM1 (InaF motif containing 1)
- KCTD5 (potassium channel tetramerization domain containing 5)
- KMT2A (lysine methyltransferase 2A)
- PGAP4 (post-GPI attachment to proteins GalNAc transferase 4)
- ZMIZ2 (zinc finger MIZ-type containing 2)

Weak evidence from PAR-CLIP, PMID 27292025 (1):
RAB5C

microRNA: hsa-miR-7974
